EC 3.1.1.81: quorum-quenching N-acyl-homoserine lactonase

Reaction catalysed:
- an N-acyl-L-homoserine lactone + H2O = an N-acyl-L-homoserine + H(+)
Other names: acyl homoserine degrading enzyme; acyl-homoserine-lactone acylase; AHLase; AHL-degrading enzyme; AHL-inactivating enzyme; AHL lactonase; N-acyl homoserine lactonase; N-acyl homoserine lactone hydrolase; N-acyl-homoserine lactone lactonase; N-acyl-L-homoserine lactone hydrolase; quorum-quenching lactonase; quorum-quenching N-acyl homoserine lactone hydrolase
Comments:
- Acyl-homoserine lactones (AHLs) are produced by a number of bacterial species and are used by them to regulate the expression of virulence genes in a process known as quorum-sensing.
- Each bacterial cell has a basal level of AHL and, once the population density reaches a critical level, it triggers AHL-signaling which, in turn, initiates the expression of particular virulence genes.
- Plants or animals capable of degrading AHLs would have a therapeutic advantage in avoiding bacterial infection as they could prevent AHL-signaling and the expression of virulence genes in quorum-sensing bacteria.
- N-(3-oxohexanoyl)-L-homoserine lactone, N-(3-oxododecanoyl)-L-homoserine lactone, N-butanoyl-L-homoserine lactone and N-(3-oxooctanoyl)-L-homoserine lactone can act as substrates.
Class: Hydrolases (EC 3.-.-.-) > Acting on ester bonds (EC 3.1.-.-) > Carboxylic ester hydrolases (EC 3.1.1.-)
Rhea reactions: an N-acyl-L-homoserine lactone + H2O = an N-acyl-L-homoserine + H(+) (RHEA:22576)
Cofactors recorded on its proteins: Zn(2+) (13), Ca(2+) (13)

Swiss-Prot proteins (27 in 19 organisms):
- Agrobacterium fabrum (strain C58 / ATCC 33970) (Agrobacterium tumefaciens (strain C58)): aiiB (A9CKY2), attM (Q7D3U0)
- Agrobacterium tumefaciens: attM (Q8VPD5)
- Arthrobacter sp: ahlD (Q7X3T2)
- Azorhizobium caulinodans (strain ATCC 43989 / DSM 5975 / JCM 20966 / LMG 6465 / NBRC 14845 / NCIMB 13405 / ORS 571): attM (A8IQD2)
- Bacillus cereus: Y2-aiiA (Q08GP4)
- Bacillus sp: aiiA (Q9L8R8)
- Bacillus thuringiensis: aiiA (A3FJ64)
- Bacillus thuringiensis subsp. aizawai: aiiA (Q7B8C5)
- Bacillus thuringiensis subsp. indiana: aiiA (Q7B8C3)
- Bacillus thuringiensis subsp. kurstaki: aiiA (P0CJ63)
- Bos taurus (Bovine): PON2 (Q58DS7)
- Canis lupus familiaris (Dog) (Canis familiaris): PON2 (P54832)
- Homo sapiens (Human): PON1 (P27169), PON2 (Q15165), PON3 (Q15166)
- Microbacterium testaceum (strain StLB037): aiiM (C6L862)
- Mus musculus (Mouse): Pon1 (P52430), Pon2 (Q62086), Pon3 (Q62087)
- Oryctolagus cuniculus (Rabbit): PON1 (P27170), PON3 (Q9BGN0)
- Rattus norvegicus (Rat): Pon1 (P55159), Pon2 (Q6AXM8), Pon3 (Q68FP2)
- Rhizobium johnstonii (strain DSM 114642 / LMG 32736 / 3841) (Rhizobium leguminosarum bv. viciae): attM (Q1M813)
- Rhizobium rhizogenes (strain K84 / ATCC BAA-868) (Agrobacterium radiobacter): aiiB (B9JPK6)
